17-Hydroxylupanine
KEGG compound C20233

## Properties
- Formula: C15H24N2O2
- Exact mass: 264.1838
- Mol weight: 264.36

## Reactions
- Lupanine + 2 Ferricytochrome c + H2O <=> 17-Hydroxylupanine + 2 Ferrocytochrome c + 2 H+ (R09938, EC 1.17.2.2)

## Cross-references
- PubChem: 163311976
